Ortholog: D-aspartate ligase
KEGG ortholog K17810
Symbol: asl
EC: 6.3.1.12

[Functional classification]
  KEGG Orthology (KO) > Not Included in Pathway or Brite > Unclassified: metabolism > Enzymes with EC numbers
  Enzymes > 6. Ligases > 6.3  Forming carbon-nitrogen bonds > 6.3.1  Acid-D-ammonia (or amine) ligases (amide synthases) > 6.3.1.12  D-aspartate ligase

[Cross-references]
  GO: 0034025

[References]
  Bellais S et al. Aslfm, the D-aspartate ligase responsible for the addition of D-aspartic acid onto the peptidoglycan precursor of Enterococcus faecium. J Biol Chem 281:11586-94 (2006) PMID:16510449
